Relations of Homo sapiens ACSS2 in Recon X, through Pathway Commons
Pathway Commons derived these pairs by rule from the database's reactions. Any PMIDs belong to those reactions, and may not test the pair.

ACSS2 catalyses a step that follows the step catalysed by AACS [PMID 10843999, 12623130]; AANAT [PMID 8661026, 10722724, 10843999, 12623130, 13084583]; ABAT [PMID 1286669, 2211729, 7721088, 10407778, 15304357]; ACAT2 [PMID 7911016, 9380443, 10843999, 12623130, 15733928]; ACO1 [PMID 1286669, 2211729, 8087205]; ACO2 [PMID 1286669, 2211729, 8087205]; ACOT12 [PMID 6109001, 10843999, 11696000, 12623130, 15638818, 16423998 and 12 more]; ACOT6 [PMID 9153233, 10092594, 10578051, 10817395, 10843999, 10944470 and 6 more]; ACP2 [PMID 3741411, 6884990, 10843999, 10884298, 12239217, 12543708 and 2 more]; ACP3 [PMID 3741411, 6884990, 10843999, 10884298, 12239217, 12543708 and 2 more]; ACP5 [PMID 3741411, 6884990, 10843999, 10884298, 12239217, 12543708 and 2 more]; ACP6 [PMID 3741411, 6884990, 10843999, 10884298, 12239217, 12543708 and 2 more]; ACSL1 [PMID 10843999, 12623130, 15292367]; ACSL3 [PMID 10843999, 12623130, 15292367]; ACSL4 [PMID 10843999, 12623130, 15292367]; ACY1 [PMID 2006156, 9518469, 10843999, 12623130]; ACY3 [PMID 8252036, 10837925, 10843999, 12623130]; AGPAT1 [PMID 838734, 9212163, 9461603, 10843999, 12623130, 15367102 and 8 more]; AGPAT2 [PMID 9212163, 9461603, 10843999, 12623130, 15367102, 16495223 and 7 more]; AGPAT4 [PMID 9212163, 9461603, 10843999, 12623130, 15367102, 16495223 and 7 more]; AGPAT5 [PMID 9212163, 9461603, 10843999, 12623130, 15367102, 16495223 and 8 more]; AK5 [PMID 7061426, 7150652, 8717435, 10215863, 16906315]; ALDH18A1 [PMID 1286669, 2211729, 10037775]; ALDH1A1 [PMID 224930, 10631996, 10843999, 12616643, 12623130]; ALDH1A2 [PMID 10843999, 12616643, 12623130].
ACSS2 catalyses a step that follows the step catalysed by ALDH1A3 [PMID 6884990, 10843999, 12616643, 12623130, 12810727]; ALDH3A1 [PMID 6884990, 10843999, 12616643, 12623130, 12810727]; ALDH3A2 [PMID 10843999, 12616643, 12623130]; ALDH3B1 [PMID 6884990, 10843999, 12616643, 12623130, 12810727]; ALDH3B2 [PMID 6884990, 10843999, 12616643, 12623130, 12810727]; ALDH4A1 [PMID 454616, 1286669, 2088925, 2211729, 8621661, 9700195 and 1 more]; ALDH7A1 [PMID 10843999, 12616643, 12623130]; ALDH9A1 [PMID 10843999, 12616643, 12623130]; ALPG [PMID 3741411, 6884990, 10843999, 10884298, 12239217, 12543708 and 2 more]; ALPI [PMID 3741411, 6884990, 10843999, 10884298, 12239217, 12543708 and 2 more]; ALPL [PMID 3741411, 6884990, 10843999, 10884298, 12239217, 12543708 and 2 more]; ALPP [PMID 3741411, 6884990, 10843999, 10884298, 12239217, 12543708 and 2 more]; AMDHD2 [PMID 10843999, 12623130]; AOX1 [PMID 131802, 1810251, 7061426, 7150652, 8717435, 16906315]; BAAT [PMID 2037576, 8034703, 9153233, 10092594, 10578051, 10817395 and 12 more]; BCAT2 [PMID 1286669, 2211729, 6933702, 9165094]; CHAT [PMID 1339386, 10843999, 10861222, 12623130]; CLYBL [PMID 10843999, 11741334, 12623130, 24334609]; CMPK1 [PMID 7061426, 7150652, 8717435, 10462544, 11912132, 16906315]; COASY [PMID 10843999, 11923312, 11994049, 12623130, 14514684]; CPT1A [PMID 44, 1988962, 3955080, 7551818, 7977144, 8214594 and 40 more]; CPT1B [PMID 44, 1988962, 3955080, 7551818, 7977144, 8214594 and 39 more]; CPT1C [PMID 44, 1988962, 3955080, 7551818, 7977144, 8214594 and 32 more]; CPT2 [PMID 44, 1528846, 1988962, 3955080, 7551818, 7977144 and 33 more]; CYP4F8 [PMID 4140137, 4190298, 10405341].
ACSS2 catalyses a step that follows the step catalysed by DGAT1 [PMID 9756920, 10843999, 11481335, 11672446, 12623130, 14521909 and 1 more]; DGAT2 [PMID 9756920, 10843999, 11481335, 11672446, 12623130, 14521909 and 1 more]; ELOVL4 [PMID 10843999, 11138005, 12623130, 15189125, 16036915, 18329855 and 1 more]; ENPP1 [PMID 3741411, 6884990, 10843999, 10884298, 12239217, 12543708 and 2 more]; ESD [PMID 4140137, 4190298, 4436331, 8460164, 10843999]; FASN [PMID 2669958, 7567999, 10843999, 11756679, 12623130, 12689621 and 1 more]; GLUD2 [PMID 1286669, 2211729, 3368458, 12324473]; GNPAT [PMID 8186247, 9459311, 9536089, 10553003, 10843999, 12623130]; GNPNAT1 [PMID 10843999, 12623130, 18675810]; GOT2 [PMID 754189, 1286669, 1973834, 2211729, 3346220, 6930651 and 2 more]; GPAT4 [PMID 9212163, 9461603, 10843999, 12623130, 15367102, 16495223 and 9 more]; GPD2 [PMID 1924964, 2009071, 2884217, 7341659, 10843999, 12623130]; HADH [PMID 4140137, 4190298, 10727395]; HIBCH [PMID 8824301, 10843999, 12623130, 13457352]; HMGCR [PMID 1967820, 6833883, 10698924, 10843999, 12623130, 17015489 and 1 more]; HMGCS1 [PMID 1358203, 7913309, 10843999, 12623130]; HMGCS2 [PMID 1358203, 7893153, 10843999, 12623130]; HSD17B10 [PMID 4140137, 4190298, 10727395]; HSD17B4 [PMID 4140137, 4190298, 10727395]; IDH1 [PMID 1735445, 1988962, 2355017, 6361812, 7892212, 10843999 and 1 more]; IDH2 [PMID 1735445, 1988962, 2355017, 6361812, 7892212, 10843999 and 1 more]; KYNU [PMID 4140137, 4190298, 9180257]; LEFTY1 [PMID 438652, 6173037, 10749848, 10843999, 10884298, 12623130 and 1 more]; MOGAT1 [PMID 10843999, 12618427, 12623130, 12824082, 14970677, 25838202]; MOGAT2 [PMID 10843999, 12618427, 12623130, 12824082, 14970677, 25838202].
ACSS2 catalyses a step that follows the step catalysed by MTHFD1 [PMID 4140137, 4190298]; NME1 [PMID 7061426, 7150652, 8717435, 16906315]; NME2 [PMID 7061426, 7150652, 8717435, 16906315]; NME3 [PMID 7061426, 7150652, 8717435, 16906315]; NME6 [PMID 7061426, 7150652, 8717435, 16906315]; NUDT12 [PMID 3741411, 6884990, 10843999, 10884298, 12239217, 12543708 and 2 more]; OAT [PMID 1286669, 2211729, 9514741]; PAFAH1B1 [PMID 7669037, 8028668, 8955149, 10843999, 12623130]; PAFAH1B2 [PMID 7669037, 8028668, 8955149, 10843999, 12623130]; PAFAH1B3 [PMID 7669037, 8028668, 8955149, 10843999, 12623130]; PAFAH2 [PMID 7669037, 8028668, 8955149, 9494101, 10843999, 12623130 and 2 more]; PIGL [PMID 10085243, 10089216, 10843999, 12623130, 14742432]; PIGW [PMID 10843999, 12623130, 14517336]; PYCR1 [PMID 438652, 6173037, 10749848, 10843999, 10884298, 12623130 and 1 more]; PYCR2 [PMID 438652, 6173037, 10749848, 10843999, 10884298, 12623130 and 1 more]; PYCR3 [PMID 438652, 6173037, 10749848, 10843999, 10884298, 12623130 and 1 more]; SAT1 [PMID 1985966, 7873553, 8360194, 10843999, 12623130, 12803540 and 1 more]; SAT2 [PMID 10843999, 12623130, 12803540]; SLC25A12 [PMID 1286669, 2211729, 14598172]; SLC25A13 [PMID 1286669, 2211729, 14598172]; SLC25A16 [PMID 10843999, 12623130, 14598172]; SLC25A18 [PMID 1286669, 2211729, 14598172]; SLC25A22 [PMID 1286669, 2211729, 14598172]; SLC27A2 [PMID 10843999, 12623130]; SLC2A11 [PMID 1634504, 1695905, 1701966, 2182619, 3399500, 7061426 and 13 more].
ACSS2 catalyses a step that follows the step catalysed by SLC2A2 [PMID 1634504, 1695905, 1701966, 2182619, 3399500, 7061426 and 13 more]; SLC2A5 [PMID 1634504, 1695905, 1701966, 2182619, 3399500, 7061426 and 13 more]; SLC2A7 [PMID 1634504, 1695905, 1701966, 2182619, 3399500, 7061426 and 13 more]; SLC2A8 [PMID 1634504, 1695905, 1701966, 2182619, 3399500, 7061426 and 13 more]; SLC33A1 [PMID 10843999, 12623130]; SLC5A9 [PMID 7061426, 7150652, 8717435, 12748858, 15607332, 16906315]; SLC7A9 [PMID 4140137, 4190298, 10843999, 12623130, 12739169]; SOAT1 [PMID 8049197, 8407899, 9020103, 9756920, 9857049, 10438503 and 6 more]; SOAT2 [PMID 8049197, 8407899, 9756920, 10438503, 10843999, 11584272 and 3 more]; SORD [PMID 7061426, 7150652, 8717435, 14965227, 16906315]; SPTLC1 [PMID 9363775, 10722674, 10843999, 12623130, 17023427, 17331073 and 9 more]; SPTLC2 [PMID 9363775, 10722674, 10843999, 12623130, 17023427, 17331073 and 9 more]; TAT [PMID 1286669, 1973834, 2211729]; TUBA8 [PMID 4140137, 4190298, 10727395].
ACSS2 catalyses a step that precedes the step catalysed by AACS [PMID 10843999, 12623130]; AANAT [PMID 8661026, 10722724, 10843999, 12623130, 13084583]; ABAT [PMID 1286669, 2211729, 7721088, 10407778, 15304357]; ACACA [PMID 7732023, 9099716, 10677481, 10843999, 12623130, 16854592 and 8 more]; ACACB [PMID 10843999, 12623130, 20952656]; ACAD8 [PMID 7061426, 7150652, 8717435, 11768308, 16906315]; ACAD9 [PMID 7061426, 7150652, 8717435, 11768308, 16906315]; ACADL [PMID 7061426, 7150652, 8717435, 11768308, 16906315]; ACADM [PMID 7061426, 7150652, 8717435, 11768308, 16906315]; ACADVL [PMID 7061426, 7150652, 8717435, 11768308, 16906315]; ACAT2 [PMID 7911016, 9380443, 10843999, 12623130, 15733928]; ACO1 [PMID 1286669, 2211729, 8087205]; ACO2 [PMID 1286669, 2211729, 8087205]; ACOX1 [PMID 7061426, 7150652, 8717435, 11768308, 16906315]; ACOX3 [PMID 7061426, 7150652, 8717435, 11768308, 16906315]; ACSL1 [PMID 10843999, 12623130, 15292367]; ACSL3 [PMID 10843999, 12623130, 15292367]; ACSL4 [PMID 10843999, 12623130, 15292367]; AK1 [PMID 10843999, 12623130]; AK5 [PMID 7061426, 7150652, 8717435, 9434148, 10215863, 10843999 and 2 more]; AK7 [PMID 10843999, 12623130]; ALDH18A1 [PMID 1286669, 2211729, 10037775]; ALDH1A3 [PMID 10843999, 11579996, 11946484, 12623130]; ALDH1L1 [PMID 4140137, 4190298]; ALDH3A1 [PMID 10843999, 11579996, 11946484, 12623130].
ACSS2 catalyses a step that precedes the step catalysed by ALDH3B1 [PMID 10843999, 11579996, 11946484, 12623130]; ALDH3B2 [PMID 10843999, 11579996, 11946484, 12623130]; ALDH4A1 [PMID 454616, 1286669, 2088925, 2211729, 15663181]; ALDH5A1 [PMID 4276999, 7061426, 7150652, 8717435, 11945275, 16906315]; AMPD1 [PMID 1400401, 1429593, 2345176, 9857047, 10843999, 12623130]; AMPD2 [PMID 1400401, 1429593, 2345176, 7646062, 9857047, 10843999 and 2 more]; AMPD3 [PMID 1400401, 1429593, 2345176, 9857047, 10843999, 12623130]; AOX1 [PMID 131802, 1810251, 7061426, 7150652, 8717435, 16906315]; BAAT [PMID 10843999, 11980911, 12623130]; BCAT2 [PMID 1286669, 2211729, 6933702, 9165094]; CHAT [PMID 1339386, 10843999, 10861222, 12623130]; CMPK1 [PMID 7061426, 7150652, 8717435, 10462544, 11912132, 16906315]; CPT1A [PMID 10843999, 12623130, 20056909]; CPT1B [PMID 10843999, 12623130, 20056909]; CPT1C [PMID 10843999, 12623130, 20056909]; CPT2 [PMID 10843999, 12623130, 20056909]; ESD [PMID 4140137, 4190298, 4436331, 8460164]; FASN [PMID 2669958, 9759482, 10843999, 11756679, 12623130, 12689621 and 3 more]; FPGS [PMID 1286669, 2211729, 10777604]; GFPT1 [PMID 1460020, 7061426, 7150652, 8717435, 10198162, 11842094 and 1 more]; GFPT2 [PMID 1460020, 7061426, 7150652, 8717435, 10198162, 11842094 and 1 more]; GLUD2 [PMID 1286669, 2211729, 3368458, 12324473]; GNPNAT1 [PMID 10843999, 12623130, 18675810]; GOT2 [PMID 754189, 1286669, 1973834, 2211729, 3346220, 6930651 and 1 more]; GPD2 [PMID 1924964, 2009071, 2884217, 7341659, 10843999, 12623130].
ACSS2 catalyses a step that precedes the step catalysed by GPI [PMID 2241164, 7061426, 7150652, 8530082, 8717435, 16906315 and 1 more]; HADH [PMID 4140137, 4190298, 10727395]; HMGCS1 [PMID 1358203, 7913309, 10843999, 12623130]; HMGCS2 [PMID 1358203, 7893153, 10843999, 12623130]; HSD17B10 [PMID 4140137, 4190298, 10727395]; HSD17B4 [PMID 4140137, 4190298, 10727395]; KIAA0319 [PMID 4276999, 7061426, 7150652, 8717435, 11945275, 16906315]; LEFTY1 [PMID 438652, 6173037, 10749848, 10843999, 10884298, 12623130 and 1 more]; MPI [PMID 7061426, 7150652, 8717435, 16906315]; MTHFD1 [PMID 4140137, 4190298]; NAGS [PMID 1286669, 2211729, 7126172, 10843999, 12459178]; NME1 [PMID 7061426, 7150652, 8717435, 16906315]; NME2 [PMID 7061426, 7150652, 8717435, 16906315]; NME3 [PMID 7061426, 7150652, 8717435, 16906315]; NME6 [PMID 7061426, 7150652, 8717435, 16906315]; NT5C2 [PMID 10843999, 11133996, 12623130]; OAT [PMID 1286669, 2211729, 9514741]; OXSM [PMID 9759482, 10843999, 12623130, 14598172, 18406340]; PFKFB1 [PMID 7061426, 7150652, 8717435, 16906315]; PFKFB2 [PMID 7061426, 7150652, 8717435, 16906315]; PFKFB3 [PMID 7061426, 7150652, 8717435, 16906315]; PFKFB4 [PMID 7061426, 7150652, 8717435, 16906315]; PFKL [PMID 7061426, 7150652, 8717435, 16906315]; PFKM [PMID 7061426, 7150652, 8717435, 16906315]; PFKP [PMID 7061426, 7150652, 8717435, 16906315].
ACSS2 catalyses a step that precedes the step catalysed by PRPS1 [PMID 10843999, 12623130]; PRPS2 [PMID 10843999, 12623130]; PYCR1 [PMID 438652, 6173037, 10749848, 10843999, 10884298, 12623130 and 1 more]; PYCR2 [PMID 438652, 6173037, 10749848, 10843999, 10884298, 12623130 and 1 more]; PYCR3 [PMID 438652, 6173037, 10749848, 10843999, 10884298, 12623130 and 1 more]; SAT1 [PMID 1985966, 7873553, 8360194, 10843999, 12623130, 12803540 and 1 more]; SAT2 [PMID 10843999, 12623130, 12803540]; SLC25A12 [PMID 1286669, 2211729, 14598172]; SLC25A13 [PMID 1286669, 2211729, 14598172]; SLC25A18 [PMID 1286669, 2211729, 14598172]; SLC25A19 [PMID 7061426, 7150652, 8717435, 11226231, 16906315]; SLC25A22 [PMID 1286669, 2211729, 14598172]; SLC26A4 [PMID 4140137, 4190298, 12759755]; SLC27A2 [PMID 10843999, 12623130]; SLC33A1 [PMID 9096318, 10843999, 12623130, 12739170, 19061983, 22243965]; SLC7A9 [PMID 4140137, 4190298, 12739169]; TALDO1 [PMID 7061426, 7150652, 8717435, 16906315]; TAT [PMID 1286669, 1973834, 2211729]; TKT [PMID 7061426, 7150652, 8717435, 16906315]; TKTL2 [PMID 7061426, 7150652, 8717435, 16906315]; TUBA8 [PMID 4140137, 4190298, 10727395].
ACSS2 controls consumption of D-fructose [PMID 7061426, 7150652, 8717435, 16906315]; ITP(3-) [PMID 7061426, 7150652, 8717435, 16906315]; L-glutamate(1-) [PMID 1286669, 2211729]; L-glutamic 5-semialdehyde [PMID 1286669, 2211729]; N-formylanthranilate [PMID 4140137, 4190298]; UDP-N-acetyl-alpha-D-glucosamine(2-) [PMID 3740419, 4337336, 5063602, 5417402, 9305887, 9305888 and 2 more]; acetate [PMID 10843999, 12623130]; anthranilate [PMID 4140137, 4190298]; coenzyme A(4-) [PMID 10843999, 12623130]; dATP(4-) [PMID 7061426, 7150652, 8717435, 16906315]; dihydroxyacetone [PMID 1730777, 3042787]; formate [PMID 4140137, 4190298]; glycerone phosphate(2-) [PMID 1730777, 3042787]; propionate [PMID 10843999, 12623130].
ACSS2 controls production of D-fructose 6-phosphate(2-) [PMID 7061426, 7150652, 8717435, 16906315]; IDP(3-) [PMID 7061426, 7150652, 8717435, 16906315]; L-glutamate(1-) [PMID 1286669, 2211729]; L-glutamic 5-semialdehyde [PMID 1286669, 2211729]; N-formylanthranilate [PMID 4140137, 4190298]; UDP(3-) [PMID 3740419, 4337336, 5063602, 5417402, 9305887, 9305888 and 2 more]; acetyl-CoA(4-) [PMID 10843999, 12623130]; adenosine 5'-monophosphate [PMID 10843999, 12623130]; aldehydo-N-acetyl-D-mannosamine [PMID 3740419, 4337336, 5063602, 5417402, 9305887, 9305888 and 2 more]; anthranilate [PMID 4140137, 4190298]; dADP(3-) [PMID 7061426, 7150652, 8717435, 16906315]; dihydroxyacetone [PMID 1730777, 3042787]; formate [PMID 4140137, 4190298]; glycerone phosphate(2-) [PMID 1730777, 3042787]; propionyl-CoA(4-) [PMID 10843999, 12623130].